Heart analysis
RNA-seq analysis reveals TRPC genes to impact an unexpected number of metabolic and regulatory pathways. Karina Formoso, et al. Sci Rep. 2020;10:7227. PMC7190874, Figure 4

Heart analysis. (A) Protein-protein interaction (PPI) network generated with STRING from DEGs in the heart. The network is composed of 482 nodes and connected with 754 edges (p-value of 1.0 e-16). The edges might be drawn in seven different colors indicating different type of evidence (Red line - fusion evidence; Green line - neighborhood evidence; Blue line - cooccurrence evidence; Purple line - experimental evidence; Yellow line - textmining evidence; Light blue line - database evidence; Black line - coexpression evidence). See also high resolution panel A in Supplementary information . (B) The graph shows the results of the pathway enrichment analyses for the DEGs obtained from the heart. The bars depict the negative logarithm of the false discovery rate (FDR). (C) Genes with the highest degree of connectivity obtained from the PPI network with Cytoscape. D.I–IV) Top modules obtained from the PPI network using Cytoscape’s plugin MCODE (Red nodes: Upregulated in hepta KO mice; Green nodes: Downregulated in heptaKO mice).

Automatic matches of the figure's words to Homo sapiens gene names (unchecked): CIART, CD80, DBP, DRD2, RPL3, TMOD4, CRY1, NFIL3, ATF3, CD19, MYOT, HSPA8, HSPA1B, FGF2, C3, JUN, HSP90AA1, MMP9, NMB, RPL27, RPL17, RPL24, FGR, H2AB1, NSA2, RPL12
